Diosgenin
KEGG compound C08898
Also called: (3beta,25R)-Spirost-5-en-3-ol

## Properties
Formula: C27H42O3
Exact mass: 414.3134
Mol weight: 414.62

## Reactions
Dioscin + 3 H2O <=> D-Glucose + 2 L-Rhamnose + Diosgenin (R10581, EC 3.2.1.189)

## Pathways
Biosynthesis of plant secondary metabolites (map01060)

## Classification
Compounds with biological roles > Steroids > 27-Carbon atoms > Spirostan derivatives
Lipids > ST  Sterol lipids > ST01 Sterols > ST0108 Spirostanols and derivatives
Phytochemical compounds > Terpenoids > Steroids > Spirostan

## Cross-references
CAS: 512-04-9
PubChem: 11091
ChEBI: 4629
LIPIDMAPS: LMST01080037
KNApSAcK: C00003576
PDB-CCD: YUV[PDBj]
NIKKAJI: J6.272C
